Organism: Klebsiella pneumoniae subsp. pneumoniae MGH 78578
Source: RegPrecise 3
Regulator type: RNA regulatory element
Size: 1 genes in 1 operons
Method: comparative genomics reconstruction; positions are relative to the first gene's start codon

Regulated operons:
Operon rpsO
  Element: CAGGGGTCGCTGAAT... at -60 (score 113.5)
  rpsO (KPN_03573): SSU ribosomal protein S15p (S13e)

Regulon: S15 regulon
Biological process: Ribosome biogenesis
Regulator family: RF00114
Regulog: S15 - Enterobacteriales
